SynGO synapse annotation of Il1rap
GO-CAM causal activity model. Organism: Mus musculus.
Rationale: Fig. 1; IL-1RAcP induces presynaptic differentiation when expressed in HEK293T co-cultured with cortical neurons. Literal: "HEK293T cells were transfected with EGFP and respective IL-1R family proteins tagged with FLAG epitope at the N terminus and were seeded on the top of cultured cortical neurons."we detected robust staining signals for Bassoon on the axons in contact with HEK293T cells expressing FLAG-IL-1RAcP Fig.2 Beads with Fc-fused IL-1RAcP ECD induce presynaptic differentiation in co-cultured neurons Fig. 3d,e,f ; siRNA-mediated knockdown of IL-1RAcP isoforms in cortical neurons reduced the staining signals for presynaptic Bassoon and decreased the number of dendritic spines. Literal: "The siRNA against Il1rap was transfected into cultured cortical neurons at DIV 10. After 4d of incubation, we observed a significant reduction of staining signals for presynaptic Bassoon along the dendrites of the transfected cortical neurons and a decrease of number of dendritic protrusions (Fig. 3D-F)" Fig. 4a,b; transfected FLAG-IL-1RAcP in cortical neurons increased punctate immunostaining signals for Bassoon Literal: "Transfection of cultured cortical neurons at DIV 12 with the expression vector for FLAG-IL-1RAcP increased punctate immunostaining signals for Bassoon but exerted little effect on dendritic protrusions (Fig. 4) Fig.8 IL-1RAcPb and IL-1RAcP (not shown) requires PTPδ for presynaptic differentiation. Experimental description: Fig. 1; Fig. 3d,e; Fig. 4a,b. Mouse IL-1RAcP is overexpressed HEK293T cells co-cultured with mouse cortical neurons and transfecetd in mouse cortical neurons Literal from M&M - Overexpressed 1RAcP is of mouse species: "The entire coding sequences of mouse IL-1RAcP, IL-1RAcPb, ..." "Cell cultures, transfection, and coculture assay. Primary cortical cultures were prepared from mice at postnatal day 0 (P0) essentially as described previously"

Annotated activities:
1. activity of Il1rap [RNAi, cell-based assay, confocal microscopy, over expression analysis: PMID 22357843]
   part of: regulation of presynapse assembly (occurs in glutamatergic synapse (part of cerebral cortex)) [PMID 22357843]

Gene products: Il1rap